Left side:
- a beta-D-Gal-(1<->1')-ceramide [β-galactosylceramide]: CHEBI:143593; formula C10H17NO8R2, charge 0; SMILES [1*]C(=O)N[C@@H](CO[C@@H]1O[C@H](CO)[C@H](O)[C@H](O)[C@H]1O)[C@@H]([2*])O
- CMP-N-acetyl-beta-neuraminate [CMP-N-acetyl-β-neuraminate(2−)]: CHEBI:57812; formula C20H29N4O16P, charge -2; SMILES CC(=O)N[C@H]1[C@H]([C@H](O)[C@H](O)CO)O[C@](OP(=O)([O-])OC[C@H]2O[C@@H](n3ccc(N)nc3=O)[C@H](O)[C@@H]2O)(C(=O)[O-])C[C@@H]1O
Right side:
- N-acetyl-alpha-neuraminosyl-(2->3)-beta-D-galactosyl-(1<->1')-ceramide [N-acetyl-α-neuraminosyl-(2→3)-β-D-galactosyl-(1↔1')-ceramide(1−)]: CHEBI:82643; formula C21H33N2O16R2, charge -1; SMILES *C(=O)N[C@@H](CO[C@@H]1O[C@H](CO)[C@H](O)[C@H](O[C@]2(C(=O)[O-])C[C@H](O)[C@@H](NC(C)=O)[C@H]([C@H](O)[C@H](O)CO)O2)[C@H]1O)[C@@H](*)O
- CMP [cytidine 5'-monophosphate(2−)]: CHEBI:60377; formula C9H12N3O8P, charge -2; SMILES Nc1ccn([C@@H]2O[C@H](COP(=O)([O-])[O-])[C@@H](O)[C@H]2O)c(=O)n1
- H(+) [hydron]: CHEBI:15378; formula H, charge 1; SMILES [H+]
Reaction SMILES (left to right): [1*]C(=O)N[C@@H](CO[C@@H]1O[C@H](CO)[C@H](O)[C@H](O)[C@H]1O)[C@@H]([2*])O.[H][C@@]1([C@H](O)[C@H](O)CO)O[C@](OP(=O)([O-])OC[C@H]2O[C@@H](N3C=CC(N)=NC3=O)[C@H](O)[C@@H]2O)(C(=O)[O-])C[C@H](O)[C@H]1NC(C)=O>>*C(=O)N[C@@H](CO[C@@H]1O[C@H](CO)[C@H](O)[C@H](O[C@]2(C(=O)[O-])C[C@H](O)[C@@H](NC(C)=O)[C@]([H])([C@H](O)[C@H](O)CO)O2)[C@H]1O)[C@@H](*)O.NC1=NC(=O)N([C@@H]2O[C@H](COP(=O)([O-])[O-])[C@@H](O)[C@H]2O)C=C1.[H+]
Status: approved, chemically balanced.

Enzymes curated in Swiss-Prot (5 proteins, 5 organisms):
- Homo sapiens (Human): ST3GAL5, Lactosylceramide alpha-2,3-sialyltransferase (Q9UNP4; physiological direction left-to-right; experimental; PMID:16934889)
- Bos taurus (Bovine): ST3GAL5, Lactosylceramide alpha-2,3-sialyltransferase (Q70D51; physiological direction left-to-right; by similarity)
- Mus musculus (Mouse): St3gal5, Lactosylceramide alpha-2,3-sialyltransferase (O88829; physiological direction left-to-right; by similarity)
- Pan troglodytes (Chimpanzee): ST3GAL5, Lactosylceramide alpha-2,3-sialyltransferase (Q6KB55; physiological direction left-to-right; by similarity)
- Rattus norvegicus (Rat): St3gal5, Lactosylceramide alpha-2,3-sialyltransferase (Q68G12; physiological direction left-to-right; by similarity)

Literature: PMID:16934889

These participants make up RHEA:41780: a beta-D-Gal-(1<->1')-ceramide + CMP-N-acetyl-beta-neuraminate = N-acetyl-alpha-neuraminosyl-(2->3)-beta-D-galactosyl-(1<->1')-ceramide + CMP + H(+)
General form of 1 reaction(s):
- a beta-D-galactosyl-(1<->1')-N-acylsphing-4-enine + CMP-N-acetyl-beta-neuraminate = a ganglioside GM4 (d18:1(4E)) + CMP + H(+) (RHEA:47600)
